Drug: Lafutidine (JP18/INN)
KEGG drug D01131
Also called: Protecadin (TN)

Properties
* Formula: C22H29N3O4S
* Exact mass: 431.1879
* Mol weight: 431.55

Efficacy
* Anti-ulcerative, H2 receptor antagonist

Targets
* HRH2

Pathways of the targets
* Calcium signaling pathway (hsa04020)
* Neuroactive ligand-receptor interaction (hsa04080)
* Gastric acid secretion (hsa04971)

Metabolism
* Enzyme: CYP3A4, CYP2D6

Class
* Gastrointestinal agent
* DG01975  Agents for peptic ulcer
* DG01481  Histamine receptor H2 antagonist
* Metabolizing enzyme substrate
* DG01644  CYP2D6 substrate
* DG01633  CYP3A/CYP3A4 substrate
* DG02913  CYP3A4 substrate

Classification
* Anatomical Therapeutic Chemical (ATC) classification > A ALIMENTARY TRACT AND METABOLISM > A02 DRUGS FOR ACID RELATED DISORDERS > A02B DRUGS FOR PEPTIC ULCER AND GASTRO-OESOPHAGEAL REFLUX DISEASE (GORD) > A02BA H2-receptor antagonists > A02BA08 Lafutidine
* Therapeutic category of drugs in Japan > 2  Agents affecting individual organs > 23  Digestive organ agents > 232  Peptic ulcer agents > 2325  H2 blockers
* Drug groups > Gastrointestinal agent > DG01975  Agents for peptic ulcer > DG01481  Histamine receptor H2 antagonist
* Drug groups > Metabolizing enzyme substrate > DG01644  CYP2D6 substrate
* Drug groups > Metabolizing enzyme substrate > DG01633  CYP3A/CYP3A4 substrate > DG02913  CYP3A4 substrate
* Drug classes > Gastrointestinal agent > DG01481  Histamine receptor H2 antagonist
* Target-based classification of drugs > G Protein-coupled receptors > Rhodopsin family > Histamine > HRH2
* Drugs listed in the Japanese Pharmacopoeia > Chemicals
* New drug approvals in Japan [br08318.html] > Drugs with new active ingredients
* New drug approvals in the USA, Europe and Japan [br08328.html] > Approval dates by FDA, EMA and PMDA
* Drug metabolizing enzymes and transporters [br08309.html] > Drug metabolizing enzymes

Comment
* Therapeutic category: 2325
* ATC code: A02BA08
* Product: D01131<JP>

Cross-references
* CAS: 118288-08-7
* PubChem: 7848194
* LigandBox: D01131
* NIKKAJI: J485.641D
